Regulon: Cobalamin regulon
Organism: Corynebacterium glutamicum ATCC 13032
Source: RegPrecise 3
Regulator type: RNA regulatory element
Size: 5 genes in 1 operons
Method: comparative genomics reconstruction; positions are relative to the first gene's start codon
Biological process: Cobalamin biosynthesis
Effector: Adenosylcobalamin
Regulator family: RF00174
Regulog: Cobalamin - Corynebacteriaceae

Regulated operons:
Operon cg0625-cg0624-cbrV-cbrU-cbrT
  Element: CAGGGGAATTTCGGT... at -217 (score 25.7)
  cg0625: Hypothetical protein
  cg0624: Hypothetical protein
  cbrV (cg0623): Transmembrane component CbrV of energizing module of predicted cobalamin ECF transporter
  cbrU (cg0622): Duplicated ATPase component CbrU of energizing module of predicted cobalamin ECF transporter
  cbrT (cg0621): Substrate-specific component CbrT of predicted cobalamin ECF transporter
